Equation: a CDP-1,2-diacyl-sn-glycerol + a 1,2-diacyl-sn-glycero-3-phospho-(1'-sn-glycerol) = a cardiolipin + CMP + H(+)
Participants:
- a CDP-1,2-diacyl-sn-glycerol [CDP-diacylglycerol(2−)]: CHEBI:58332; formula C14H17N3O15P2R2, charge -2; SMILES [1*]C(=O)OC[C@H](COP(=O)([O-])OP(=O)([O-])OC[C@H]1O[C@@H](n2ccc(N)nc2=O)[C@H](O)[C@@H]1O)OC([2*])=O
- a 1,2-diacyl-sn-glycero-3-phospho-(1'-sn-glycerol) [1,2-diacyl-sn-glycero-3-phospho-(1'-sn-glycerol)(1−)]: CHEBI:64716; formula C8H12O10PR2, charge -1; SMILES *C(=O)OC[C@H](COP(=O)([O-])OC[C@@H](O)CO)OC(*)=O
- a cardiolipin [cardiolipin(2−)]: CHEBI:62237; formula C13H16O17P2R4, charge -2; SMILES [1*]C(=O)OC[C@H](COP(=O)([O-])OCC(O)COP(=O)([O-])OC[C@@H](COC([3*])=O)OC([4*])=O)OC([2*])=O
- CMP [cytidine 5'-monophosphate(2−)]: CHEBI:60377; formula C9H12N3O8P, charge -2; SMILES Nc1ccn([C@@H]2O[C@H](COP(=O)([O-])[O-])[C@@H](O)[C@H]2O)c(=O)n1
- H(+) [hydron]: CHEBI:15378; formula H, charge 1; SMILES [H+]
Reaction SMILES (left to right): [1*]C(=O)OC[C@H](COP(=O)([O-])OP(=O)([O-])OC[C@H]1O[C@@H](N2C=CC(N)=NC2=O)[C@H](O)[C@@H]1O)OC([2*])=O.*C(=O)OC[C@H](COP(=O)([O-])OC[C@@H](O)CO)OC(*)=O>>[1*]C(=O)OC[C@H](COP(=O)([O-])OCC(O)COP(=O)([O-])OC[C@@H](COC([3*])=O)OC([4*])=O)OC([2*])=O.NC1=NC(=O)N([C@@H]2O[C@H](COP(=O)([O-])[O-])[C@@H](O)[C@H]2O)C=C1.[H+]
Status: approved, chemically balanced.

Enzymes curated in Swiss-Prot (14 proteins, 14 organisms):
- Arabidopsis thaliana (Mouse-ear cress): CLS (Q93YW7; experimental; PMID:15527784, PMID:15811335)
- Homo sapiens (Human): CRLS1 (Q9UJA2; experimental; PMID:16678169, PMID:16716149)
- Saccharomyces cerevisiae (strain ATCC 204508 / S288c) (Baker's yeast): CRD1 (Q07560; experimental; PMID:2171667, PMID:9370334)
- Caenorhabditis elegans: crls-1 (O01916; by similarity)
- Chlamydomonas reinhardtii (Chlamydomonas smithii): CHLRE_13g604700v5 (A0A2K3D1C8; curator inference; PMID:26793177)
- Drosophila melanogaster (Fruit fly): CLS (Q8MZC4; by similarity)
- Mus musculus (Mouse): Crls1 (Q80ZM8; by similarity)
- Mycobacterium bovis (strain ATCC BAA-935 / AF2122/97): pgsA2 (P63754; by similarity)
- Mycobacterium tuberculosis (strain ATCC 25618 / H37Rv): pgsA2 (P9WPG5; curator inference; PMID:10889206)
- Mycobacterium tuberculosis (strain CDC 1551 / Oshkosh): pgsA-1 (P9WPG4; by similarity)
- Oryza sativa subsp. japonica (Rice): Os03g0283600 (Q8H8U0; by similarity)
- Rattus norvegicus (Rat): Crls1 (Q5U2V5; by similarity)
- Schizosaccharomyces pombe (strain 972 / ATCC 24843) (Fission yeast): crd1 (O13899; curator inference; PMID:29958934)
- Streptomyces coelicolor (strain ATCC BAA-471 / A3(2) / M145): clsA (Q9KZP3; curator inference; PMID:19439403)

Literature: PMID:16678169, PMID:1657995, PMID:9370334, PMID:19439403, PMID:23930021, PMID:15811335, PMID:2171667

Enzyme classification: EC 2.7.8.41, cardiolipin synthase (CMP-forming)
Gene Ontology function: GO:0043337 cardiolipin synthase (CMP-forming) activity
Cross-references: Reactome R-HSA-1483063.2; MetaCyc RXN-8141; KEGG R02030
Rhea entry RHEA:32931.
